Organism: Psychrobacter cryohalolentis (strain ATCC BAA-1226 / DSM 17306 / VKM B-2378 / K5)

Sub-pathway: L-seryl-tRNA(Sec) from L-serine and tRNA(Sec)
Step 1 of 1: Serine--tRNA ligase, gene serS (Pcryo_1850), UniProt Q1Q9M6, EC 6.1.1.11
  tRNA(Ser) + L-serine + ATP = L-seryl-tRNA(Ser) + AMP + diphosphate + H(+) [RHEA:12292]
  tRNA(Sec) + L-serine + ATP = L-seryl-tRNA(Sec) + AMP + diphosphate + H(+) [RHEA:42580]
  Location: Cytoplasm
  Evidence for the pathway: by sequence model

Pathway: selenocysteinyl-tRNA(Sec) biosynthesis (aminoacyl-trna biosynthesis) in Psychrobacter cryohalolentis (strain ATCC BAA-1226 / DSM 17306 / VKM B-2378 / K5).
